Complex: AR-CTDSP1 complex
Species: Homo sapiens
Database: CORUM
Description: CTDSP1 (SCP1) and two other family members, CTDSP2 (SCP2) and CTDSPL (SCP3), attenuate androgen receptor (AR) transcriptional activity and are recruited in an androgen- and AR-dependent fashion onto the promoter of an AR-target gene.
Synonyms: AR-SCP1 complex
Functions: nucleus; regulation of DNA-templated transcription; response to testosterone; cellular response to steroid hormone stimulus
Drugs: Using luciferase reporter gene experiments in LNCaP cells, it was shown that testosterone increases the activity of the AR-CTDSP1 complex (PMID: 16724108). However, CTDSP1 is a repressor of AR transactivation activity.
Cell line: COS-1 cells
Purification: chromatin immunoprecipitation assay
Reference: PMID 16724108

Subunits (2):
- AR (androgen receptor): Androgen receptor
- CTDSP1 (CTD small phosphatase 1): Carboxy-terminal domain RNA polymerase II polypeptide A small phosphatase 1
